Automatic matches of the figure's words to Homo sapiens gene names (unchecked): SMO, PTCH2, PTCH1, HHIP, SUFU, GLI1, STK36, KIF7, GLI3, GLI2

Caption: HH ligands (SHH, DHH or IHH) bind to the PTCH receptors (PTCH1 and PTCH2) and relieve the inhibition of SMO. HHIP, a negative inhibitor of HH signaling, can compete with PTCH receptors to bind HH ligand, resulting in the attenuation of HH signaling. SMO then transduces signals through the cytoplasmic SUFU-GLI complex, resulting in the activation and nuclear translocation of the downstream GLI transcription factors (GLI1-3). STK36 further promotes activation and nuclear accumulation of GLI by antagonizing SUFU. KIF7 regulates GLI-mediated transcription both positively and negatively through physical interaction with GLI and regulating the stability and degradation of GLI proteins.
Paper: Mutational Analysis of Hedgehog Signaling Pathway Genes in Human Malignant Mesothelioma. Chuan Bian Lim, et al. PLoS One. 2013;8(6):e66685. PMC3691204, F1
Pathway figure: Mutational Analysis of Hedgehog Signaling Pathway Genes in Human Malignant Mesothelioma
